Candidate Homo sapiens genes, from OCR of the figure and alias matching: MTOR, NHS, CHPT1

Caption: Exosomes generated from human adipose mesenchymal stem cells reduce hepatic fibrosis by suppressing the PI3K/Akt/mTOR signaling pathway and altering choline metabolism. Reproduced with permission from the ref. 116, Copyright 2023, Springer Nature (This work is licensed under CC BY 4.0. To view a copy of this license, visit http://creativecommons.org/licenses/by/4.0/)
Paper: Engineered exosomes and composite biomaterials for tissue regeneration. Weikang Hu, et al. Theranostics. 2024;14(5). PMC10945329, F10
Pathway figure: Exosomes generated from human adipose mesenchymal stem cells reduce hepatic fibrosis by suppressing the PI3K/Akt/mTOR signaling pathway and altering choline metabolism
